Protein ubiquitination in Human herpesvirus 8 type P (isolate GK18) (HHV-8) (Kaposi's sarcoma-associated herpesvirus)

Class: Protein modification

Member: E3 ubiquitin-protein ligase MIR1, gene K3, UniProt P90495, EC 2.3.2.36
  [E2 ubiquitin-conjugating enzyme]-S-ubiquitinyl-L-cysteine + [acceptor protein]-L-cysteine = [E2 ubiquitin-conjugating enzyme]-L-cysteine + [acceptor protein]-S-ubiquitinyl-L-cysteine. PMID:15994556
  Location: Host cell membrane; Multi-pass membrane protein. Host endoplasmic reticulum
Member: E3 ubiquitin-protein ligase MIR2, gene K5, UniProt P90489, EC 2.3.2.27
  S-ubiquitinyl-[E2 ubiquitin-conjugating enzyme]-L-cysteine + [acceptor protein]-L-lysine = [E2 ubiquitin-conjugating enzyme]-L-cysteine + N(6)-ubiquitinyl-[acceptor protein]-L-lysine.
  Location: Host cell membrane; Multi-pass membrane protein. Host endoplasmic reticulum
